EC 2.1.1.12: methionine S-methyltransferase (BRENDA)
Synonyms: methionine methyltransferase, methyltransferase, methionine S-, MMT, S-adenosyl methionine:methionine methyl transferase, S-adenosyl-L-methionine methyltransferase, S-adenosylmethionine transmethylase, S-adenosylmethionine-methionine methyltransferase, See1p, Yil064p
MetaCyc pathways: S-methyl-L-methionine cycle; dimethylsulfoniopropanoate biosynthesis I (Wollastonia); dimethylsulfoniopropanoate biosynthesis II (Spartina); seleno-amino acid detoxification and volatilization I; seleno-amino acid detoxification and volatilization II
KEGG pathways: Selenocompound metabolism

Protein in Wollastonia biflora: studied in [James 1995]
Reaction and mechanism in Wollastonia biflora: S-adenosyl-L-methionine + L-methionine + H+ = S-adenosyl-L-homocysteine + S-methyl-L-methionine (ordered bi bi mechanism with S-adenosylmethionine the first reactant to bind and S-adenosylhomocysteine the last product to be released) [James 1995]
Substrates and products in Wollastonia biflora: S-adenosyl-L-methionine + L-methionine -> S-adenosyl-L-homocysteine + S-methyl-L-methionine [James 1995]
Inhibitors (-) in Wollastonia biflora: 3-(methylthio)propanol [James 1995]; 3-(methylthio)propionate [James 1995]; 3-(methylthio)propionate methyl ester [James 1995]; 3-(methylthio)propylamine [James 1995]; 3-dimethylsulfoniopropionaldehyde [James 1995]; D-Met [James 1995]; DL-2-hydroxy-4-(methylthio)butyrate [James 1995]; Gly-Met [James 1995]; L-ethionine [James 1995]; L-Met ethyl ester [James 1995]; L-Met methyl ester [James 1995]; L-Met p-nitroanilide [James 1995]; L-Methioninamide [James 1995]; L-methioninol [James 1995]; N-2,4-dinitrophenyl-DL-Met [James 1995]; N-formyl-L-Met [James 1995]; NEM (0.5 mM, 99% inhibition) [James 1995]; p-hydroxymercuribenzoate (0.1 mM; 97% inhibition) [James 1995]; S-adenosyl-L-homocysteine [James 1995]; S-methyl-L-methionine [James 1995]; seleno-L-methionine [James 1995]
Ki in Wollastonia biflora: 0.013 mM for S-adenosyl-L-homocysteine [James 1995]; 0.226 mM for S-methyl-L-methionine [James 1995]
KM in Wollastonia biflora: 0.034 mM for S-adenosyl-L-methionine [James 1995]; 0.14 mM for L-Met [James 1995]
Source tissue in Wollastonia biflora: leaf [James 1995]
Subunits in Wollastonia biflora: tetramer (4 * 115000, SDS-PAGE) [James 1995]
Molecular weight in Wollastonia biflora: 115000 Da (4 * 115000, SDS-PAGE) [James 1995]; 450000 Da (gel filtration) [James 1995]
pH optimum in Wollastonia biflora: 7.2 [James 1995]
pH range in Wollastonia biflora: 5.8-9 (about 50-55% of optimal activity at pH 5.8 and 9.0, only 1% of optimal activity at pH 5.0) [James 1995]
Thermal stability in Wollastonia biflora: 4 °C (complete inactivation after 1 week) [James 1995]; 25 °C (complete inactivation after 24 h) [James 1995]
Storage in Wollastonia biflora: -20 C, complete inactivation after flash freezing in liquid N2 [James 1995]

Protein in Hordeum vulgare: studied in [Pimenta 1998, Pimenta 1995]
Substrates and products in Hordeum vulgare: S-adenosyl-L-methionine + L-methionine -> S-adenosyl-L-homocysteine + S-methyl-L-methionine [Pimenta 1998, Pimenta 1995]
Specific activity in Hordeum vulgare: 0.506 µmol/min/mg [Pimenta 1998]; quick, simple, and specific method for measuring enzyme activity [Pimenta 1995]
Source tissue in Hordeum vulgare: aleurone layer [Pimenta 1998]; kernel (activity does not change significantly during the first 2 d of germination, increases during the 3rd and 4th day) [Pimenta 1998]; no activity in the root or endosperm [Pimenta 1998]; scutellum [Pimenta 1998]; shoot [Pimenta 1998]
Subunits in Hordeum vulgare: x * 115000, SDS-PAGE [Pimenta 1998]
Molecular weight in Hordeum vulgare: 115000 Da (x * 115000, SDS-PAGE) [Pimenta 1998]

Protein in Triticum aestivum: studied in [Karr 1967]
Substrates and products in Triticum aestivum: S-adenosyl-L-methionine + L-methionine -> S-adenosyl-L-homocysteine + S-methyl-L-methionine [Karr 1967]
Metals and ions in Triticum aestivum: Zn2+ (enzyme requires 0.1 mM Zn2+ or 1 mM Mn2+) [Karr 1967]
Source tissue in Triticum aestivum: germ [Karr 1967]
pH optimum in Triticum aestivum: 6.5 [Karr 1967]
pH range in Triticum aestivum: 5.7-7.3 (about 60% of activity maximum at pH 5.7 and pH 7.3) [Karr 1967]
Purification in Triticum aestivum: partial [Karr 1967]

Protein in Saccharomyces cerevisiae: studied in [Martin-Granados 2008]
Function in Saccharomyces cerevisiae: physiological function (the first in vivo data identify Yil064p as a novel component of intracellular transport, methyltransferase activity is predicted) [Martin-Granados 2008]
Localisation in Saccharomyces cerevisiae: cytoplasm (predicted) [Martin-Granados 2008]
Molecular weight in Saccharomyces cerevisiae: 28000 Da (theoretical) [Martin-Granados 2008]
Names used in Saccharomyces cerevisiae: S-adenosyl-L-methionine methyltransferase (recognized by sequence similarity as a putative S-adenosyl-L-methionine methyltransferase) [Martin-Granados 2008]; See1p (secretion and early endocytosis 1 protein) [Martin-Granados 2008]; Yil064p [Martin-Granados 2008]

Protein in Brassica juncea: studied in [Tagmount 2002]
Natural substrates and products in Brassica juncea: S-adenosyl-L-methionine + selenomethionine -> S-adenosyl-L-homocysteine + selenium-methyl-L-seleniummethionine (key enzyme in volatilization of selenium) [Tagmount 2002]
Substrates and products in Brassica juncea: S-adenosyl-L-methionine + L-methionine -> S-adenosyl-L-homocysteine + S-methyl-L-methionine [Tagmount 2002]; S-adenosyl-L-methionine + selenomethionine -> S-adenosyl-L-homocysteine + selenium-methyl-L-seleniummethionine [Tagmount 2002]
Source tissue in Brassica juncea: leaf [Tagmount 2002]; root [Tagmount 2002]

Protein in Arabidopsis thaliana: studied in [Lee 2008]
Natural substrates and products in Arabidopsis thaliana: S-adenosyl-L-methionine + L-methionine -> S-adenosyl-L-homocysteine + S-methyl-L-methionine [Lee 2008]
Source tissue in Arabidopsis thaliana: flower stalk [Lee 2008]; seed [Lee 2008]
Names used in Arabidopsis thaliana: methionine methyltransferase [Lee 2008]; MMT [Lee 2008]

Protein in Arabidopsis sp.: studied in [Tagmount 2002]
Natural substrates and products in Arabidopsis sp.: S-adenosyl-L-methionine + selenomethionine -> S-adenosyl-L-homocysteine + selenium-methyl-L-seleniummethionine (key enzyme in volatilization of selenium) [Tagmount 2002]
Substrates and products in Arabidopsis sp.: S-adenosyl-L-methionine + L-methionine -> S-adenosyl-L-homocysteine + S-methyl-L-methionine [Tagmount 2002]; S-adenosyl-L-methionine + selenomethionine -> S-adenosyl-L-homocysteine + selenium-methyl-L-seleniummethionine [Tagmount 2002]
Cloning in Arabidopsis sp.: expression in Escherichia coli [Tagmount 2002]

Protein in Lemna aequinoctialis: studied in [Mudd 1990]
Natural substrates and products in Lemna aequinoctialis: S-adenosyl-L-methionine + L-methionine -> S-adenosyl-L-homocysteine + S-methyl-L-methionine (enzyme is involved in S-methylmethionine cycle) [Mudd 1990]
Substrates and products in Lemna aequinoctialis: S-adenosyl-L-methionine + L-methionine -> S-adenosyl-L-homocysteine + S-methyl-L-methionine [Mudd 1990]
Source tissue in Lemna aequinoctialis: plant [Mudd 1990]

Protein in Daucus carota / Glycine max: studied in [Mudd 1990]
Substrates and products in Daucus carota / Glycine max: S-adenosyl-L-methionine + L-methionine -> S-adenosyl-L-homocysteine + S-methyl-L-methionine [Mudd 1990]
Source tissue in Daucus carota / Glycine max: cell suspension culture [Mudd 1990]

Protein in Stigmatella aurantiaca: studied in [Mueller 2006]
Substrates and products in Stigmatella aurantiaca: S-adenosyl-L-methionine + L-methionine -> S-adenosyl-L-homocysteine + S-methyl-L-methionine [Mueller 2006]
Cloning in Stigmatella aurantiaca: expressed in Escherichia coli [Mueller 2006]

Protein in Brassica oleracea / Lactuca sativa / Trifolium repens / Zea mays: studied in [James 1995]
Substrates and products in Brassica oleracea / Lactuca sativa / Trifolium repens / Zea mays: S-adenosyl-L-methionine + L-methionine -> S-adenosyl-L-homocysteine + S-methyl-L-methionine [James 1995]

References:
[Karr 1967] Karr, D.; Tweto, J.; Albersheim, P. S-Adenosyl methionine: methionine methyl transferase from wheat germ (1967), Arch. Biochem. Biophys., 121, 732-738.
[Mudd 1990] Mudd, S.H.; Datko, A.H. The S-methylmethionine cycle in Lemna paucicostata (1990), Plant Physiol., 93, 623-630.
[James 1995] James, F.; Nolte, K.D.; Hanson, A.D. Purification and properties of S-adenosyl-L-methionine:L-methionine S-methyltransferase from Wollastonia biflora leaves (1995), J. Biol. Chem., 270, 22344-22350.
[Pimenta 1998] Pimenta, M.J.; Kaneta, T.; Larondelle, Y.; Dohmae, N.; Kamiya, Y. S-Adenosyl-L-methionine:L-methionine S-methyltransferase from germinating barley. Purification and localization (1998), Plant Physiol., 118, 431-438.
[Tagmount 2002] Tagmount, A.; Berken, A.; Terry, N. An essential role of S-adenosyl-L-methionine:L-methionine S-methyltransferase in selenium volatilization by plants. Methylation of selenomethionine to selenium-methyl-L-selenium-methionine, the precursor of volatile selenium (2002), Plant Physiol., 130, 847-856.
[Pimenta 1995] Pimenta, M.J.; Vandercammen, A.V.; Dufour, J.P.; Larondelle, Y. Determination of S-adenosyl-L-methionine:L-methionine S-methyltransferase activity by selective adsorption of [methyl-3H]S-adenosylmethionine onto activated charcoal (1995), Anal. Biochem., 225, 167-169.
[Mueller 2006] Mueller, I.; Weinig, S.; Steinmetz, H.; Kunze, B.; Veluthoor, S.; Mahmud, T.; Mueller, R. A unique mechanism for methyl ester formation via an amide intermediate found in myxobacteria (2006), ChemBioChem, 7, 1197-1205.
[Lee 2008] Lee, M.; Huang, T.; Toro-Ramos, T.; Fraga, M.; Last, R.L.; Jander, G. Reduced activity of Arabidopsis thaliana HMT2, a methionine biosynthetic enzyme, increases seed methionine content (2008), Plant J., 54, 310-320.
[Martin-Granados 2008] Martin-Granados, C.; Riechers, S.P.; Stahl, U.; Lang, C. Absence of See1p, a widely conserved Saccharomyces cerevisiae protein, confers both deficient heterologous protein production and endocytosis (2008), Yeast, 25, 871-877.